Type: peptide

Targets:
- MRGPRX1 [MRGPRX1] (agonist, full agonist, selective; pEC50 5.3-7.8; human; PMID 15163697, 11850634, 23396314)
- MRGPRX1 [MRGPRX1] (agonist, full agonist; pKi 7.7; human; PMID 11850634)
- MRGPRX1 [MRGPRX1] (agonist, full agonist; pKd 8.0; human; PMID 11850634)

Ligand: bovine adrenal medulla peptide 8-22